Pstpip2 (MGI:MGI:1335088)
GO-CAM causal activity model. Organism: Mus musculus.

Other statements:
- Pstpip2 (located in cytoskeleton) [PMID 9804817]